Possible Homo sapiens genes, matched automatically to the figure's text: GDF15, GFRAL, RET, NTS

Caption: The central pathway of cancer cachexia involving GDF15 and GFRAL with RET proto-oncogene as a coreceptor. AP: area postrema; NTS: nucleus of solitary tract; GDF15: growth differentiation factor15; GFRAL: GDNF family receptor alpha-like; RET: rearranged during transfection proto-oncogene, a co-receptor to GFRAL; Erk: extracellular-signal-regulated kinase; Akt: Ak strain transforming; (PLC)γ: phospholipase C-gamma; LBM: Lean body mass; FM: fat mass
Paper: GDF15/GFRAL Pathway as a Metabolic Signature for Cachexia in Patients with Cancer. Darakhshan Sohail Ahmed, et al. J Cancer. 2021;12(4):1125-1132. PMC7797663, F1
Pathway figure: Central pathway of cancer cachexia involving GDF15 and GFRAL with RET proto-oncogene as a coreceptor
